Organism: Pseudomonas aeruginosa PAO1
General function: Involved in glucose-6-phosphate dehydrogenase activity
Specific function: D-glucose 6-phosphate + NADP(+) = D-glucono- 1,5-lactone 6-phosphate + NADPH

## Metabolites
6-Phosphonoglucono-D-lactone; beta-D-Glucose 6-phosphate; Glucose 6-phosphate; Hydrogen ion; NADP; NADPH

## Gene Ontology
Function: binding; catalytic activity; glucose-6-phosphate dehydrogenase activity; NADP or NADPH binding; nucleotide binding; oxidoreductase activity; oxidoreductase activity, acting on CH-OH group of donors; oxidoreductase activity, acting on the CH-OH group of donors, NAD or NADP as acceptor
Process: alcohol metabolic process; glucose metabolic process; hexose metabolic process; metabolic process; monosaccharide metabolic process; oxidation reduction; small molecule metabolic process

Protein: Glucose-6-phosphate 1-dehydrogenase (zwf, PA3183); also called G6PD